Organism: Clostridium botulinum (strain 657 / Type Ba4)

Member: Cobyric acid synthase, gene cobQ (CLJ_B0964), UniProt C3L2K4
  Function: Catalyzes amidations at positions B, D, E, and G on adenosylcobyrinic A,C-diamide. NH(2) groups are provided by glutamine, and one molecule of ATP is hydrogenolyzed for each amidation.
  Evidence for the pathway: by sequence model

Sub-pathway: cob(II)yrinate a,c-diamide from sirohydrochlorin (anaerobic route)
Step 6 of 10: Cobalt-precorrin-5B C(1)-methyltransferase, gene cbiD (CLJ_B0986), UniProt C3L308, EC 2.1.1.195
  Co-precorrin-5B + S-adenosyl-L-methionine = Co-precorrin-6A + S-adenosyl-L-homocysteine [RHEA:26285]
  Function: Catalyzes the methylation of C-1 in cobalt-precorrin-5B to form cobalt-precorrin-6A.
  Evidence for the pathway: by sequence model

Sub-pathway: adenosylcobalamin from cob(II)yrinate a,c-diamide
Step 7 of 7: Adenosylcobinamide-GDP ribazoletransferase, gene cobS (CLJ_B0863), UniProt C3L2A5, EC 2.7.8.26
  alpha-ribazole + adenosylcob(III)inamide-GDP = adenosylcob(III)alamin + GMP + H(+) [RHEA:16049]
  alpha-ribazole 5'-phosphate + adenosylcob(III)inamide-GDP = adenosylcob(III)alamin 5'-phosphate + GMP + H(+) [RHEA:23560]
  Cofactors: Mg(2+)
  Location: Cell membrane; Multi-pass membrane protein
  Evidence for the pathway: by sequence model

Pathway: adenosylcobalamin biosynthesis (cofactor biosynthesis) in Clostridium botulinum (strain 657 / Type Ba4).
